fut8a (ZFIN:ZDB-GENE-031118-20)
Organism: Danio rerio
Type: Gene Ontology causal activity model

Annotated activities:
- fut8a has alpha-(1->6)-fucosyltransferase activity [mutant phenotype: PMID 21069830]
- fut8a acts causally upstream of or within N-glycan processing [mutant phenotype: PMID 21069830]
Other statements:
- alpha-(1->6)-fucosyltransferase activity